Organism: Chlorobium chlorochromatii (strain CaD3)

Sub-pathway: lipid IV(A) from (3R)-3-hydroxytetradecanoyl-[acyl-carrier-protein] and UDP-N-acetyl-alpha-D-glucosamine
Step 6 of 6: Tetraacyldisaccharide 4'-kinase, gene lpxK (Cag_0169), UniProt Q3AU78, EC 2.7.1.130
  a lipid A disaccharide + ATP = a lipid IVA + ADP + H(+) [RHEA:67840]
  Function: Transfers the gamma-phosphate of ATP to the 4'-position of a tetraacyldisaccharide 1-phosphate intermediate (termed DS-1-P) to form tetraacyldisaccharide 1,4'-bis-phosphate (lipid IVA).
  Evidence for the pathway: by sequence model

Pathway: lipid IV(A) biosynthesis (glycolipid biosynthesis) in Chlorobium chlorochromatii (strain CaD3).
